Schematic representation of the HCV-dysregulated hepatic gluconeogenesis signaling pathway
Hepatitis C Virus Infection Promotes Hepatic Gluconeogenesis through an NS5A-Mediated, FoxO1-Dependent Pathway. Lin Deng, et al. J Virol. 2011 Sep;85(17):8556-8568. PMC3165828, F10

Schematic representation of the HCV-dysregulated hepatic gluconeogenesis signaling pathway. HCV induces mitochondrial dysfunction (). This results in increased ROS production and JNK activation, which induces the nuclear accumulation of FoxO1 by reducing its phosphorylation status. Consequently, PEPCK and G6Pase gene expressions are upregulated, leading to an upregulation of G6P and glucose production. NS5A plays a role in HCV-induced gluconeogenesis via the induction of ROS production. IRE, insulin response element.

Text mining of the figure suggests these Homo sapiens genes: MAPK8, MAPK10, PCK2, MAPK9
